Threonine and Lysine Metabolism in an organism that the file does not name
Subsystem of OptFlux repository model Nmb_iTM560, a genome-scale metabolic model of an organism that the file does not name. It holds 13 reactions and 13 genes.
The model file names no subsystems; reactions are grouped by the subsystem or pathway that their identifiers have in BiGG, VMH, KEGG or MetaCyc, so a group may be only a fragment of its pathway.

1. Aspartate kinase (ASPK), EC 2.7.2.4
   L-Aspartate + ATP C10H12N5O13P3 <-> 4-Phospho-L-aspartate + ADP C10H12N5O10P2  (cytosol)
   Genes: NMB1498

2. Aspartate-semialdehyde dehydrogenase (ASAD), EC 1.2.1.11
   L-Aspartate 4-semialdehyde + NADP+ + Phosphate <-> 4-Phospho-L-aspartate + H+ + NADPH  (cytosol)
   Genes: NMB2079

3. L-allo-threonine dehydrogenase (ATHRDHr), EC 1.1.1.381
   L-Allo-threonine + NADP+ <-> L-2-Amino-3-oxobutanoate + H+ + NADPH  (cytosol)
   Genes: NMB0924

4. Homoserine dehydrogenase (NADPH) (HSDy), EC 1.1.1.3
   L-Homoserine + NADP+ <-> L-Aspartate 4-semialdehyde + H+ + NADPH  (cytosol)
   Genes: NMB1228

5. Dihydrodipicolinate synthase (DHDPS)
   L-Aspartate 4-semialdehyde + Pyruvate -> 2,3-Dihydrodipicolinate + 2 H2O + H+  (cytosol)
   Genes: NMB0929

6. Dihydrodipicolinate reductase (NADPH) (DHDPRy), EC 1.3.1.26
   2,3-Dihydrodipicolinate + H+ + NADPH -> NADP+ + 2,3,4,5-Tetrahydrodipicolinate  (cytosol)
   Genes: NMB0203

7. Tetrahydrodipicolinate succinylase (THDPS), EC 2.3.1.117
   H2O + Succinyl-CoA + 2,3,4,5-Tetrahydrodipicolinate -> CoA + N-Succinyl-2-L-amino-6-oxoheptanedioate  (cytosol)
   Genes: NMB0335

8. Succinyldiaminopimelate transaminase (SDPTA), EC 2.6.1.17
   2-Oxoglutarate + N-Succinyl-LL-2,6-diaminoheptanedioate <-> L-Glutamate + N-Succinyl-2-L-amino-6-oxoheptanedioate  (cytosol)
   Genes: NMB0894

9. Homoserine kinase (HSK), EC 2.7.1.39
   ATP C10H12N5O13P3 + L-Homoserine -> ADP C10H12N5O10P2 + H+ + O-Phospho-L-homoserine  (cytosol)
   Genes: NMB2029

10. Threonine synthase (THRS), EC 4.2.3.1
   H2O + O-Phospho-L-homoserine + 1e-07 Pyridoxal 5'-phosphate -> Phosphate + L-Threonine  (cytosol)
   Genes: NMB1046

11. Succinyl-diaminopimelate desuccinylase (SDPDS), EC 3.5.1.18
   H2O + N-Succinyl-LL-2,6-diaminoheptanedioate -> LL-2,6-Diaminoheptanedioate + Succinate  (cytosol)
   Genes: NMB1530

12. Diaminopimelate epimerase (DAPE), EC 5.1.1.7
   LL-2,6-Diaminoheptanedioate <-> 26dap_M  (cytosol)
   Genes: NMB0760

13. Diaminopimelate decarboxylase (DAPDC), EC 4.1.1.20
   26dap_M + H+ + 1e-07 Pyridoxal 5'-phosphate -> CO2 + L-Lysine  (cytosol)
   Genes: NMB1976